Reaction: OA STmin (MNXM1092421) [side 1] + Core-oligosaccharide-lipid-A min (MNXM1092728) [side 1] = Membrane LPS mixture min (MNXM1092725) [side 2] + undecaprenyl diphosphate (MNXM1364680) [side 1]
Not balanced or not checked. Transport between compartments.
Compounds:
- OA STmin (MNXM1092421; biggM:OA_STmin)
- Core-oligosaccharide-lipid-A min (MNXM1092728; biggM:colipamin)
- Membrane LPS mixture min (MNXM1092725; biggM:colipaOAmin)
- undecaprenyl diphosphate (MNXM1364680; chebi:53042), C55H92O7P2, charge 0, SMILES CC(C)=CCCC(C)=CCCC(C)=CCCC(C)=CCCC(C)=CCCC(C)=CCCC(C)=CCCC(C)=CCCC(C)=CCCC(C)=CCCC(C)=CCOP(=O)(O)OP(=O)(O)O

The same reaction in each source database:
- BiGG: H+ [periplasm] + Undecaprenyl diphosphate [periplasm] + Membrane LPS mixture min [extracellular] = OA STmin[p] [periplasm] + Core-oligosaccharide-lipid-A min [periplasm]

Names: O-antigen ligase min

Source identifiers: BiGG OALmin_ST
MetaNetX MNXR160140
